pde6d (ZFIN:ZDB-GENE-040718-463)
GO-CAM causal activity model. Organism: Danio rerio.

Annotated activities:
- pde6d acts causally upstream of or within eye development [PMID 24166846]
- pde6d acts causally upstream of or within kidney development [PMID 24166846]